5-Hydroxy-1-(4-hydroxyphenyl)-3-decanone <=> 1-(3,4-Dihydroxyphenyl)-5-hydroxy-3-decanone
KEGG reaction R08802

[Equation]
5-Hydroxy-1-(4-hydroxyphenyl)-3-decanone <=> 1-(3,4-Dihydroxyphenyl)-5-hydroxy-3-decanone

[Compounds]
- 5-Hydroxy-1-(4-hydroxyphenyl)-3-decanone (C17747, C16H24O3)
- 1-(3,4-Dihydroxyphenyl)-5-hydroxy-3-decanone (C17748, C16H24O4)

[Substrate-product pairs]
- 5-Hydroxy-1-(4-hydroxyphenyl)-3-decanone / 1-(3,4-Dihydroxyphenyl)-5-hydroxy-3-decanone (RC00046)

[Pathways]
- Stilbenoid, diarylheptanoid and gingerol biosynthesis (map00945)
- Biosynthesis of secondary metabolites (map01110)

[Comment]
- hydroxylase
- incomplete reaction
